Candidate Homo sapiens genes, from OCR of the figure and alias matching: SMC5, SMC6, KIDINS220, CTAG1B, ESCO1, CTAG1A, TOP2A, TOP2B

Caption: Previous work shows that centromeric cohesion is independent of Smc3/Psm3 acetylation, and associated with Pds5 localization to the centromeres. Cohesion on the arms is acetylation dependent, and antagonized by Wpl1. Pds5 has both pro- and anti-cohesive functions on the arms. Smc5/6 antagonizes both modes of cohesin regulation. Top2 dysfunction affects the acetylation-dependent arm pathway, and any perturbation to Smc3/Psm3 acetylation results in a dependence on Top2 function for survival, suggesting a dynamic role in the acetylation-dependent cohesin cycle.
Paper: DNA Topoisomerase II modulates acetyl-regulation of cohesin-mediated chromosome dynamics. Su-Jiun Lin, et al. Curr Genet. ;63(5):923-930. PMC5628089, F6
Pathway figure: DNA Topoisomerase II modulates acetyl-regulation of cohesin-mediated chromosome dynamics
